Organisms with evidence: Serratia marcescens
Source: MetaCyc
The source copy stores no step order; order and directions below are inferred from shared metabolites.

Reaction steps:
1. a 3-oxo-3-(1H-pyrrol-2-yl)propanoyl-[PigH] + L-serine => 4-hydroxy-2,2'-bipyrrole-5-methanol + a holo-[PigH polyketide synthase/acyl-carrier protein] + CO2 + H2O (EC 4.2.1.-)
   enzyme: ketoacyl synthase [Serratia marcescens], encoded by pigH (Q5W247); cofactors: pyridoxal 5'-phosphate
   follows step 3
2. malonyl-CoA + a holo-[PigH polyketide synthase/acyl-carrier protein] => a malonyl-[PigH] + coenzyme A (EC 2.3.1.-)
   enzyme: malonyl-CoA:[PigH PKS] malonyltransferase [Serratia marcescens], encoded by pigH (Q5W247)
3. a 1H-pyrrole-2-carbonyl-[PigJ acyl-carrier protein] + a malonyl-[PigH] + H+ => a 3-oxo-3-(1H-pyrrol-2-yl)propanoyl-[PigH] + a holo-[PigJ acyl-carrier protein] + CO2 (EC 2.3.1.-)
   enzyme: malonyl-[PigH]--pyrrolyl-2-carboxyl-2-carboxyl-S-[PigJ acyl-carrier protein] malonyltransferase (decarboxylating) [Serratia marcescens], encoded by pigH (Q5W247)
   follows step 5
4. an L-prolyl-[PigG prolyl-carrier protein] + 2 oxidized electron-transfer flavoprotein + H+ => a 1H-pyrrole-2-carbonyl-[PigG prolyl-carrier protein] + 2 reduced electron-transfer flavoprotein (EC 1.3.8.14)
   enzyme: L-prolyl-S-peptidyl-carrier protein dehydrogenase [Serratia marcescens], encoded by pigA (Q5W254); cofactors: FAD
   follows step 6
5. a 1H-pyrrole-2-carbonyl-[PigG prolyl-carrier protein] + a holo-[PigJ acyl-carrier protein] => a 1H-pyrrole-2-carbonyl-[PigJ acyl-carrier protein] + a holo-[PigG prolyl-carrier protein]
   enzyme: PigJ β-ketoacyl-ACP synthase [Serratia marcescens], encoded by pigJ (Q5W245)
   follows step 3
6. L-proline + a holo-[PigG prolyl-carrier protein] + ATP => an L-prolyl-[PigG prolyl-carrier protein] + AMP + diphosphate (EC 6.2.1.53)
   enzyme: L-proline--[PigG peptidyl-carrier protein] ligase [Serratia marcescens], encoded by pigI (Q5W246)
7. 4-hydroxy-2,2'-bipyrrole-5-methanol + NAD(P)+ => 4-hydroxy-2,2'-bipyrrole-5-carbaldehyde + NAD(P)H + H+ (EC 1.1.1.-)
   enzyme: 4-hydroxy-2,2'-bipyrrole-5-methanol dehydrogenase [Serratia marcescens], encoded by pigM (Q5W242); cofactors: FMN
   follows step 1
8. S-adenosyl-L-methionine + 4-hydroxy-2,2'-bipyrrole-5-carbaldehyde => 4-methoxy-2,2'-bipyrrole-5-carbaldehyde + S-adenosyl-L-homocysteine + H+ (EC 2.1.1.-)
   enzyme: 4-hydroxy-2,2'-bipyrrole-5-carbaldehyde O-methyltransferase [Serratia marcescens], encoded by pigF (Q5W249)
9. pyruvate + trans-2-octenal + H+ => (S)-3-acetyloctanal + CO2 (EC 2.2.1.12)
   enzyme: 3-acetyloctanal synthase [Serratia marcescens], encoded by pigD (Q5W251); cofactors: thiamine diphosphate
10. (S)-3-acetyloctanal + an L-amino acid => 2-methyl-3-pentyl-4,5-dihydro-3H-pyrrole + a 2-oxo acid + H2O (EC 2.6.1.-)
   enzyme: (S)-3-acetyloctanal aminotransferase [Serratia marcescens], encoded by pigE (L085_23050); cofactors: pyridoxal 5'-phosphate
11. 2-methyl-3-pentyl-4,5-dihydro-3H-pyrrole + oxygen => 2-methyl-3-pentyl-1H-pyrrole + hydrogen peroxide + H+ (EC 1.4.3.-)
   enzyme: 2-methyl-3-pentyl-4,5-dihydropyrrole oxidase [Serratia marcescens], encoded by pigB (Q5W253); cofactors: FAD
12. ATP + 4-methoxy-2,2'-bipyrrole-5-carbaldehyde + 2-methyl-3-pentyl-1H-pyrrole => ADP + phosphate + prodigiosin + H+ (EC 6.4.1.-)
   enzyme: prodigiosin synthase [Serratia marcescens], encoded by pigC (Q5W252)
   follows step 8

Genes (10): pigH, pigA, pigJ, pigI, pigM, pigF, pigD, pigE, pigB, pigC

Pathway name: prodigiosin biosynthesis

Identifier: PWY-7547
Pathway class: Antibiotic Biosynthesis
Expected taxonomic range: Bacteria
